Curated chemical-gene interactions, Comparative Toxicogenomics Database
Organism: Gallus gallus

The compound results in increased activity of protein:
- MYB (PMID 15541759)

The compound results in increased phosphorylation of protein:
- MYB (PMID 15541759)

Compound: catechol (MeSH C034221)
